Relations of Homo sapiens MET in PhosphoSitePlus, through Pathway Commons

MET changes the state of PTK2 [PMID 7529876, 7597091, 8051157, 8824286, 10821872, 10958798 and 328 more]; RHOA [PMID 1374684, 1381348, 2466336, 2833705, 7479768, 7543144 and 191 more]; SHC1 [PMID 1374684, 1381348, 2466336, 2833705, 7543144, 7624799 and 211 more].
MET controls phosphorylation of FIS1 [PMID 34848680]; GSK3B [PMID 30711629]; INSR [PMID 1321605, 1645354, 1658004, 1689998, 1715686, 3166375 and 39 more]; IQGAP1 [PMID 16946300, 17360941, 18083107, 18180459, 19534553, 20007894 and 17 more]; IRS1 [PMID 7935386, 8530377, 11259577, 11416002, 12525499, 14556646 and 19 more]; MST1R [PMID 10871856, 11064459, 17016520, 18180459, 18836480, 20016000 and 8 more]; PARP1 [PMID 26779812, 31399520, 33520371]; PBK [PMID 18180459, 20736484, 22461510, 23874979, 25159151, 27016416 and 4 more]; PTK2 [PMID 7597091, 8051157, 8824286, 10821872, 10958798, 11027591 and 325 more]; RHOA [PMID 28712859, 31056743, 31973815, 33388549, 38113333, 38136210]; SHC1 [PMID 7731718, 8084588, 8939605, 8947042, 9083103, 11114738 and 79 more].
MET has its phosphorylation controlled by ABL1 [PMID 7513258, 7687741, 7731718, 7838524, 7961992, 8547236 and 30 more]; BMX [PMID 1655790, 7961992, 8208547, 8302603, 8547236, 10490849 and 45 more]; FER [PMID 7513258, 7687741, 7731718, 8906793, 9391119, 9444958 and 24 more]; MST1R [PMID 1655790, 7513258, 7687741, 7731718, 7838524, 7961992 and 87 more]; PRKCA [PMID 8294430, 15075332, 23618918, 24634221, 27147579, 27281782]; PRKCD [PMID 8294430, 15075332, 23618918, 24634221, 27147579, 27281782]; PRKCE [PMID 8294430, 15075332, 23618918, 24634221, 27147579, 27281782]; PRKG2 [PMID 8294430, 15075332, 23618918, 24634221, 27147579, 27281782].